Aspirin
Cavia, Comparative Toxicogenomics Database, MeSH D001241

Interactions in context:
- Aspirin inhibits the reaction [Lipopolysaccharides results in decreased expression of NOS3 protein] (PMID 11934841)
- Aspirin inhibits the reaction [Lipopolysaccharides results in increased degradation of NOS3 mRNA] (PMID 11934841)
